Podxl: innate immunity interactions
Curated in InnateDB. Organism: Mus musculus.

Podxl interacts with Slc9a3r1 (physical association). anti bait coimmunoprecipitation, bone marrow, PMID 16410385